Organism: Klebsiella pneumoniae subsp. pneumoniae (strain ATCC 700721 / MGH 78578)

Sub-pathway: S-adenosylmethioninamine from S-adenosyl-L-methionine
Step 1 of 1: S-adenosylmethionine decarboxylase proenzyme, gene speD (KPN78578_01250), UniProt A6T4R5, EC 4.1.1.50
  S-adenosyl-L-methionine + H(+) = S-adenosyl 3-(methylsulfanyl)propylamine + CO2 [RHEA:15981]
  Cofactors: pyruvate
  Function: Catalyzes the decarboxylation of S-adenosylmethionine to S-adenosylmethioninamine (dcAdoMet), the propylamine donor required for the synthesis of the polyamines spermine and spermidine from the diamine putrescine.
  Evidence for the pathway: by sequence model

Pathway: S-adenosylmethioninamine biosynthesis (amine and polyamine biosynthesis) in Klebsiella pneumoniae subsp. pneumoniae (strain ATCC 700721 / MGH 78578).
